Pathway: L-arginine biosynthesis
Organism: Bradyrhizobium sp. (strain ORS 278)

Class: Amino-acid biosynthesis

Sub-pathway: L-arginine from L-ornithine and carbamoyl phosphate
Step 2 of 3: Argininosuccinate synthase, gene argG (BRADO0243), UniProt A4YJX9, EC 6.3.4.5
  L-citrulline + L-aspartate + ATP = 2-(N(omega)-L-arginino)succinate + AMP + diphosphate + H(+) [RHEA:10932]
  Location: Cytoplasm
  Evidence for the pathway: by sequence model
Step 3 of 3: Argininosuccinate lyase, gene argH (BRADO6487), UniProt A4Z1S4, EC 4.3.2.1
  2-(N(omega)-L-arginino)succinate = fumarate + L-arginine [RHEA:24020]
  Location: Cytoplasm
  Evidence for the pathway: by sequence model

Sub-pathway: N(2)-acetyl-L-ornithine from L-glutamate
Step 2 of 4: Acetylglutamate kinase, gene argB (BRADO0779), UniProt A4YLC7, EC 2.7.2.8
  N-acetyl-L-glutamate + ATP = N-acetyl-L-glutamyl 5-phosphate + ADP [RHEA:14629]
  Location: Cytoplasm
  Evidence for the pathway: by sequence model
Step 3 of 4: N-acetyl-gamma-glutamyl-phosphate reductase, gene argC (BRADO6484), UniProt A4Z1S1, EC 1.2.1.38
  N-acetyl-L-glutamate 5-semialdehyde + phosphate + NADP(+) = N-acetyl-L-glutamyl 5-phosphate + NADPH + H(+) [RHEA:21588]
  Location: Cytoplasm
  Evidence for the pathway: by sequence model
